Pathway: L-alanine degradation via dehydrogenase pathway
Organism: Staphylococcus aureus (strain bovine RF122 / ET3-1)

Class: Amino-acid degradation

Sub-pathway: NH(3) and pyruvate from L-alanine
Step 1 of 1: Alanine dehydrogenase 1, gene ald1 (SAB1304c), UniProt Q2YY66, EC 1.4.1.1
  L-alanine + NAD(+) + H2O = pyruvate + NH4(+) + NADH + H(+) [RHEA:18405]
  Function: May play a role in cell wall synthesis as L-alanine is an important constituent of the peptidoglycan layer.
Step 1 of 1: Alanine dehydrogenase 2, gene ald2 (SAB1568c), UniProt Q2YTD1, EC 1.4.1.1
  L-alanine + NAD(+) + H2O = pyruvate + NH4(+) + NADH + H(+) [RHEA:18405]
  Function: May play a role in cell wall synthesis as L-alanine is an important constituent of the peptidoglycan layer.
